Pathway figure: srfr1‐1 specifically upregulates the MYC2 branch of the jasmonic acid (JA) response pathway on S podoptera exigua feeding compared with RLD
Paper: The Arabidopsis immune regulator SRFR 1 dampens defences against herbivory by S podoptera exigua and parasitism by H eterodera schachtii . Phuong Dung T. Nguyen, et al. Mol Plant Pathol. 2016 May;17(4):588-600. PMC6638418, F4
Text mining of the figure suggests these Homo sapiens genes: ETF1, COL1A1, COL1A2

Caption: srfr1‐1 specifically upregulates the MYC2 branch of the jasmonic acid (JA) response pathway on S podoptera exigua feeding compared with RLD. Schematics of simplified JA/ethylene (ET) and salicylic acid (SA) pathways. Marker gene mRNA levels were taken from the data presented in Fig. S4. Genes that were upregulated in both replicates of the indicated pair‐wise comparisons are shown in a yellow box, whereas downregulated genes are shown in a blue box (empty box: no consistent change). See Table S1 for Wilcoxon signed‐rank test statistics.
